Protein histidine (cpd11712) in ModelSEED biochemistry

formula C7H8R2N4O2, charge 0, mass 182.0; SMILES *NC(=O)[C@H](Cc1c[nH]cn1)NC(*)=O

Synonyms: L-Histidine-[translation elongation factor 2]; Protein L-histidine; Protein-histidine; [Protein]-L-histidine

KEGG C00615, C20663

Formed in:
- Sucrose + Protein N-pros-phosphohistidine <=> 6-Phosphosucrose + Protein histidine (rxn05899, EC 2.7.1.69)
- D-Mannose + Protein N-pros-phosphohistidine <=> D-mannose-6-phosphate + Protein histidine (rxn06201, EC 2.7.1.69)
- GLUM + Protein N-pros-phosphohistidine <=> D-Glucosamine phosphate + Protein histidine (rxn06202, EC 2.7.1.69)
- D-Mannitol + Protein N-pros-phosphohistidine <=> Protein histidine + D-mannitol, 1-(dihydrogenphosphate) (rxn06224, EC 2.7.1.69)
- D-Glucose + Protein N-pros-phosphohistidine <=> D-glucose-6-phosphate + Protein histidine (rxn06231, EC 2.7.1.69)
- Protein N-pros-phosphohistidine + Sugar <=> Protein histidine + Sugar phosphate (rxn06305, EC 2.7.1.69)
- D-Fructose + Protein N-pros-phosphohistidine <=> D-fructose-1-phosphate + Protein histidine (rxn06348, EC 2.7.1.69)
- L-Sorbose + Protein N-pros-phosphohistidine <=> L-Sorbose 1P + Protein histidine (rxn06578, EC 2.7.1.69)
- Maltose + Protein N-pros-phosphohistidine <=> maltose-6-phosphate + Protein histidine (rxn06592, EC 2.7.1.69)
- LACT + Protein N-pros-phosphohistidine <=> Lactose-6-phosphate + Protein histidine (rxn06677, EC 2.7.1.69)
- Salicin + Protein N-pros-phosphohistidine <=> Salicin-6P + Protein histidine (rxn06678, EC 2.7.1.69)
- Ursin + Protein N-pros-phosphohistidine <=> Arbutin-6P + Protein histidine (rxn06860, EC 2.7.1.69)
- N-Acetyl-D-glucosamine + Protein N-pros-phosphohistidine <=> N-Acetyl-D-glucosamine 6-phosphate + Protein histidine (rxn06883, EC 2.7.1.69)
- Dulcose + Protein N-pros-phosphohistidine <=> Galactitol 1-phosphate + Protein histidine (rxn06934, EC 2.7.1.69)
- Sorbitol + Protein N-pros-phosphohistidine <=> D-glucitol 6-phosphate + Protein histidine (rxn06983, EC 2.7.1.69)
- Protein N-pros-phosphohistidine <=> Protein histidine (rxn07075, EC 2.7.1.69)
- L-Ascorbate + Protein N-pros-phosphohistidine <=> Protein histidine + L-Ascorbate 6-phosphate (rxn07486, EC 2.7.1.69)
- N-Acetyl-D-chondrosamine + Protein N-pros-phosphohistidine <=> N-Acetyl-D-galactosamine 6-phosphate + Protein histidine (rxn11878, EC 2.7.1.69)
- D-Chondrosamine + Protein N-pros-phosphohistidine <=> D-Galactosamine 6-phosphate + Protein histidine (rxn11879, EC 2.7.1.69)
- TRHL + Protein N-pros-phosphohistidine <=> Trehalose 6-phosphate + Protein histidine (rxn11965, EC 2.7.1.69)
- N-Acetylmuramate + Protein N-pros-phosphohistidine <=> Protein histidine + MurNAc 6-phosphate (rxn14191, EC 2.7.1.69)
- Protein N-pros-phosphohistidine + alpha-D-Mannose <=> D-mannose-6-phosphate + Protein histidine (rxn15350, EC 2.7.1.69)
- beta-D-Mannose + Protein N-pros-phosphohistidine <=> D-mannose-6-phosphate + Protein histidine (rxn15351, EC 2.7.1.69)
- beta-D-Glucosamine + Protein N-pros-phosphohistidine <=> D-Glucosamine phosphate + Protein histidine (rxn15352, EC 2.7.1.69)
- Protein N-pros-phosphohistidine + alpha-D-Glucose <=> Protein histidine + alpha-D-Glucose 6-phosphate (rxn15363, EC 2.7.1.69)
- alpha-Maltose + Protein N-pros-phosphohistidine <=> maltose-6-phosphate + Protein histidine (rxn15448, EC 2.7.1.69)
- beta-Lactose + Protein N-pros-phosphohistidine <=> Lactose-6-phosphate + Protein histidine (rxn15459, EC 2.7.1.69)
- N-Acetyl-beta-D-glucosamine + Protein N-pros-phosphohistidine <=> N-Acetyl-D-glucosamine 6-phosphate + Protein histidine (rxn15535, EC 2.7.1.69)
- N-Acetyl-beta-D-galactosamine + Protein N-pros-phosphohistidine <=> N-Acetyl-D-galactosamine 6-phosphate + Protein histidine (rxn15728, EC 2.7.1.69)
- N-Acetylmuramate + Protein N-pros-phosphohistidine <=> Protein histidine + N-Acetyl-beta-muramate 6-phosphate (rxn15746, EC 2.7.1.69)
- L-Fucose + Protein N-pros-phosphohistidine <=> L-Fucose 1-phosphate + Protein histidine (rxn15825, EC 2.7.1.69)
- Sucrose + Protein N-pros-phosphohistidine <=> Protein histidine + Sucrose 6-phosphate (rxn39272)
- D-Glucose + Protein N-pros-phosphohistidine <=> Protein histidine + alpha-D-Glucose 6-phosphate (rxn39360)
- Glucosaminate + Protein N-pros-phosphohistidine <=> Protein histidine + 6-Phospho-D-glucosaminate (rxn40214)
Consumed in:
- ATP + Protein histidine <=> ADP + H+ + Protein N-pros-phosphohistidine (rxn06197, EC 2.7.13.1)
- ATP + Protein histidine <=> ADP + H+ + Protein N-tele-phosphohistidine (rxn06198, EC 2.7.13.2)
- S-Adenosyl-L-methionine + Protein histidine <=> S-Adenosyl-homocysteine + H+ + Protein Ntau-methyl-L-histidine (rxn06199, EC 2.1.1.85)
- Phosphoenolpyruvate + Protein histidine <=> Pyruvate + Protein N-pros-phosphohistidine (rxn06200, EC 2.7.3.9)
- S-Adenosyl-L-methionine + Protein histidine <=> H+ + 5-Methylthioadenosine + 2-(3-Carboxy-3-aminopropyl)-L-histidine (rxn40249, EC 2.5.1.108)